Organism: Homo sapiens
Source: CORUM
Cell line: in vitro
Purification: pull down
Reference: PMID 28883039

Subunits (3):
- BICD2 (BICD cargo adaptor 2): Protein bicaudal D homolog 2
- DCTN1 (dynactin subunit 1): Dynactin subunit 1
- DYNC1I1 (dynein cytoplasmic 1 intermediate chain 1): Cytoplasmic dynein 1 intermediate chain 1

Complex: BICD2-dynein-dynactin complex
Disease-related point mutations in BICD2 increase binding to dynein/dynactin and motility (PMID: 28883039).
Functions: regulation of mitotic spindle organization
